Etirinotecan pegol tetrahydrochloride (USAN)
KEGG drug D10422

[Properties]
- Formula: C153H176N20O36(C2H4O)n(C2H4O)n(C2H4O)n(C2H4O)n. 4HCl

[Efficacy]
- Antineoplastic, Topoisomerase I inhibitor

[Targets]
- TOP1

[Class]
- Antineoplastic
- DG01529  Topoisomerase inhibitor
- DG01526  Topoisomerase I inhibitor

[Classification]
- Anatomical Therapeutic Chemical (ATC) classification > L ANTINEOPLASTIC AND IMMUNOMODULATING AGENTS > L01 ANTINEOPLASTIC AGENTS > L01C PLANT ALKALOIDS AND OTHER NATURAL PRODUCTS > L01CE Topoisomerase 1 (TOP1) inhibitors > L01CE03 Etirinotecan pegol
- Drug groups > Antineoplastic > DG01529  Topoisomerase inhibitor > DG01526  Topoisomerase I inhibitor > DG01267  Etirinotecan pegol
- Target-based classification of drugs > Enzymes > Isomerases (EC5) > DNA topoisomerase > TOP1

[Comment]
- ATC code: L01CE03
- Chemical structure group: DG01267

[Cross-references]
- CAS: 1193151-09-5
- PubChem: 172232515
